Relations of Homo sapiens FAM230A in Comparative Toxicogenomics Database, through Pathway Commons

FAM230A is affected by permethrin [PMID 37047231]; propofol [PMID 35238236].